Organism: Shewanella baltica (strain OS195)

Sub-pathway: glycine from L-threonine
Step 1 of 2: L-threonine 3-dehydrogenase, gene tdh (Sbal195_4481), UniProt A9KWY0, EC 1.1.1.103
  L-threonine + NAD(+) = (2S)-2-amino-3-oxobutanoate + NADH + H(+) [RHEA:13161]
  Cofactors: Zn(2+)
  Location: Cytoplasm
  Function: Catalyzes the NAD(+)-dependent oxidation of L-threonine to 2-amino-3-ketobutyrate.
  Evidence for the pathway: by sequence model

Pathway: L-threonine degradation via oxydo-reductase pathway (amino-acid degradation) in Shewanella baltica (strain OS195).
